Enzyme: EIIA
Species: Escherichia coli O6:H1
Database: iPTMnet
Note: the organism is that of the substrates

Substrates (phosphorylation sites) (1):
- gatB: C9 (UniProt); PMID 16963640
